Ligand: [3H]CGP12177
Type: synthetic organic

Targets:
1. β1-adrenoceptor [Adrb1] (antagonist, partial agonist; pKd 9.6; rat; PMID 28400472)
2. β1-adrenoceptor [ADRB1] (antagonist, partial agonist; pKd 9.2-9.5; human; PMID 15655528, 28400472, 25324048, 24250787, 41485077, 18687809)
3. β1-adrenoceptor (antagonist, partial agonist; pKd 8.8-9.5; turkey; PMID 21228877, 21152092, 29102678)